Pathway: glycogen biosynthesis
Organism: Actinobacillus succinogenes (strain ATCC 55618 / DSM 22257 / CCUG 43843 / 130Z)

Class: Glycan biosynthesis

Member: Glycogen synthase, gene glgA (Asuc_1355), UniProt A6VP18, EC 2.4.1.21
  [(1->4)-alpha-D-glucosyl](n) + ADP-alpha-D-glucose = [(1->4)-alpha-D-glucosyl](n+1) + ADP + H(+) [RHEA:18189]
  Function: Synthesizes alpha-1,4-glucan chains using ADP-glucose.
  Evidence for the pathway: by sequence model
Member: 1,4-alpha-glucan branching enzyme GlgB, gene glgB (Asuc_1352), UniProt A6VP15, EC 2.4.1.18
  Transfers a segment of a (1->4)-alpha-D-glucan chain to a primary hydroxy group in a similar glucan chain.
  Evidence for the pathway: by sequence model
Member: Glucose-1-phosphate adenylyltransferase, gene glgC (Asuc_1354), UniProt A6VP17, EC 2.7.7.27
  alpha-D-glucose 1-phosphate + ATP + H(+) = ADP-alpha-D-glucose + diphosphate [RHEA:12120]
  Function: Involved in the biosynthesis of ADP-glucose, a building block required for the elongation reactions to produce glycogen. Catalyzes the reaction between ATP and alpha-D-glucose 1-phosphate (G1P) to produce pyrophosphate and ADP-Glc.
  Evidence for the pathway: by sequence model
